TAK 779
Rattus norvegicus, Comparative Toxicogenomics Database, MeSH C119369

TAK 779 results in decreased expression of protein:
- Ccr5, Cxcr3 (PMID 21515370)

Interactions in context:
- [Tacrolimus co-treated with TAK 779] results in decreased expression of IFNG protein (PMID 21515370)

Effects on cell and tissue processes:
- [Tacrolimus co-treated with TAK 779] results in decreased cell population proliferation, in Lymphocytes (PMID 21515370)
